MNXR163481: reaction in the MetaNetX namespace

Reaction: 5-dehydro-L-gluconate (MNXM114460) + H(+) (MNXM1) = D-Tagaturonate (MNXM728349)
Mass and charge balanced.
Compounds:
- 5-dehydro-L-gluconate (MNXM114460; chebi:137108), C6H9O7, charge -1, SMILES O=C([O-])[C@@H](O)[C@H](O)[C@@H](O)C(=O)CO
- H(+) (MNXM1; mnx:PROTON), H, charge 1, SMILES [H+]
- D-Tagaturonate (MNXM728349; keggC:C00558), C6H10O7, charge 0, SMILES O=C(O)[C@H]1OC(O)(CO)[C@@H](O)[C@H]1O
EC numbers: 5.1.-.-

The same reaction in each source database:
- KEGG R11772: 5-Dehydro-L-gluconate <=> D-Tagaturonate
